Drug group: Bupranolol
KEGG drug group DG00311

Class:
* Cardiovascular agent
* DG01466  Adrenergic receptor antagonist
* DG01464  beta-Adrenergic receptor antagonist
* DG01461  beta1-Adrenergic receptor antagonist
* DG01462  beta2-Adrenergic receptor antagonist
* DG01463  beta3-Adrenergic receptor antagonist

Members:
* D07590  Bupranolol (INN)
* D01454  Bupranolol hydrochloride (JP18)

Comment:
* ATC code: C07AA19
